Curated chemical-gene interactions, Comparative Toxicogenomics Database
Organism: Mus musculus

Effects on cell and tissue processes:
- [bisphenol F affects carnitine metabolic process] which results in increased abundance of the compound, in Liver (PMID 38685157)
- [triptolide affects regulation of metabolic process] which results in increased abundance of the compound, in Liver (PMID 32835833)

Compound: 3-methylglutarylcarnitine (MeSH C048290)
